MNXR134739: R06742

Reaction: L-pipecolate (MNXM684) = slaframine (MNXM82194)
Not balanced or not checked.

The same reaction in each source database:
- ModelSEED rxn04573 (R06742): L-Pipecolate = Slaframine
